MNXR109960: reaction in the MetaNetX namespace

Reaction: CMP + a ganglioside GT1aalpha (d18:1(4E)) = CMP-N-acetylneuraminate + GD1a
Not balanced or not checked.
Compounds:
- CMP (MNXM1103302; chebi:60377), C9H12N3O8P, charge -2, SMILES NC1=NC(=O)N([C@@H]2O[C@H](COP(=O)([O-])[O-])[C@@H](O)[C@H]2O)C=C1
- a ganglioside GT1aalpha (d18:1(4E)) (MNXM147030; chebi:78571), C78H127N5O47*, charge -3, SMILES [*]C(=O)N[C@@H](CO[C@@H]1O[C@H](CO)[C@@H](O[C@@H]2O[C@H](CO)[C@H](O[C@@H]3O[C@H](CO[C@]4(C(=O)[O-])C[C@H](O)[C@@H](NC(C)=O)[C@H]([C@H](O)[C@H](O)CO)O4)[C@H](O)[C@H](O[C@@H]4O[C@H](CO)[C@H](O)[C@H](O[C@]5(C(=O)[O-])C[C@H](O)[C@@H](NC(C)=O)[C@H]([C@H](O)[C@H](O)CO)O5)[C@H]4O)[C@H]3NC(C)=O)[C@H](O[C@]3(C(=O)[O-])C[C@H](O)[C@@H](NC(C)=O)[C@H]([C@H](O)[C@H](O)CO)O3)[C@H]2O)[C@H](O)[C@H]1O)[C@H](O)/C=C/CCCCCCCCCCCCC
- CMP-N-acetylneuraminate (MNXM728327; keggG:G10616)
- GD1a (MNXM729484; keggG:G00111), C67H113N4O39*, charge 0, SMILES [*]C(=O)N[C@@H](CO[C@@H]1O[C@H](CO)[C@@H](O[C@@H]2O[C@H](CO)[C@H](O[C@@H]3O[C@H](CO)[C@H](O)[C@H](O[C@@H]4O[C@H](CO)[C@H](O)[C@H](O[C@]5(C(=O)O)C[C@H](O)[C@@H](NC(C)=O)[C@H]([C@H](O)[C@H](O)CO)O5)[C@H]4O)[C@H]3NC(C)=O)[C@H](O[C@]3(C(=O)O)C[C@H](O)[C@@H](NC(C)=O)[C@H]([C@H](O)[C@H](O)CO)O3)[C@H]2O)[C@H](O)[C@H]1O)[C@H](O)/C=C/CCCCCCCCCCCCC

The same reaction in each source database:
- KEGG R05945: CMP-N-acetylneuraminate + GD1a <=> CMP + GT1aalpha
